Targeting Hedgehog - a Cancer Stem Cell Pathway
Targeting Hedgehog - a Cancer Stem Cell Pathway. Akil Merchant, et al. Clin Cancer Res. ;16(12):3130-3140. PMC2888641, Figure 1

A schematic of Hh pathway signal transduction derived from developmental and cancer models. (A) In the absence of Hh ligand, Ptch is located in the cilium and blocks Smo entry. Gli transcription factors exist in repressor forms that prevent transcription of target genes. (B) Three mammalian homologues of Hh (SHh, IHh, DHh) bind Ptch at the cell surface and allow it to move out of the primary cilium. Smo is derepressed and moves into the primary cilium where it can activate Gli transcription factors. During this process, the Gli transcription factors are processed to activator forms and translocated to the nucleus to induce the transcription of Hh target genes. Antibodies against the Hh ligands (5E1) and robotnikinin block pathway activation by preventing the interaction of Hh ligand with Ptch. Cyclopamine and novel antagonists of Smo directly bind and inhibit its function. Compounds such as HPI 2,3,4 block the transport of components in the signaling cascade. Direct Gli antagonists such as GANT block binding of Gli transcription factors to DNA.

Text mining of the figure suggests these Homo sapiens genes: PTCH1, SMO, GLI3, GLI1
